Acetyl-CoA carboxylase (FAS3, YNR016C, UniProt Q00955); also called ACC, Biotin carboxylase

Organism: Saccharomyces cerevisiae S288C
EC: 6.4.1.2, 6.3.4.14
Location: Cytoplasm
General function: Involved in acetyl-CoA carboxylase activity
Specific function: Carries out three functions:biotin carboxyl carrier protein, biotin carboxylase and carboxyltransferase

Pathways
Citric Acid Cycle 1434561204 (PW000970); Fatty acid biosynthesis (PW002458); Pyruvate metabolism (PW002447); TCA Cycle (PW002377); Fatty acid biosynthesis (ec00061); Propanoate metabolism (ec00640); Pyruvate metabolism (ec00620)

Reactions
Adenosine triphosphate + Pyruvic acid + Hydrogen carbonate => ADP + phosphate + Oxalacetic acid
Acetyl-CoA + Adenosine triphosphate + Hydrogen carbonate <=> ADP + Pyrophosphate + malonyl-CoA
Carbonic acid + Adenosine triphosphate + Acetyl-CoA <=> phosphate + malonyl-CoA + hydron + ADP

Metabolites
Adenosine triphosphate; Pyruvic acid; Pyrophosphate; Oxalacetic acid; Acetyl-CoA; Carbonic acid; malonyl-CoA; hydron; phosphate; Carbon dioxide; ADP; Hydrogen carbonate

Gene Ontology
Function: catalytic activity; ligase activity; ligase activity, forming carbon-carbon bonds; CoA carboxylase activity; binding; acetyl-CoA carboxylase activity; nucleoside binding; purine nucleoside binding; adenyl nucleotide binding; adenyl ribonucleotide binding; ATP binding; vitamin binding; biotin binding
Process: oxoacid metabolic process; carboxylic acid metabolic process; monocarboxylic acid metabolic process; metabolic process; fatty acid metabolic process; fatty acid biosynthetic process; cellular metabolic process; organic acid metabolic process

References
PMID 1350093, PMID 9169873, PMID 11875433, PMID 14562106, PMID 12872131, PMID 17330950, PMID 17563356, PMID 18407956, PMID 12663926, PMID 15610732, PMID 15079078